sema3ab (ZFIN:ZDB-GENE-991209-6)
Organism: Danio rerio
Type: Gene Ontology causal activity model

Annotated activities:
- sema3ab acts causally upstream of or within branching involved in blood vessel morphogenesis [mutant phenotype: PMID 15239959]
- sema3ab acts causally upstream of or within motor neuron axon guidance [genetic interaction: PMID 17475806]
- sema3ab acts causally upstream of or within morphogenesis of a branching structure [mutant phenotype: PMID 15239959]
- sema3ab acts causally upstream of or within branching morphogenesis of a nerve [genetic interaction: PMID 17475806]